ANKRD20A13P (Homo sapiens): relations recorded in Comparative Toxicogenomics Database

ANKRD20A13P is affected by antimycin A [PMID 33512557]; azoxystrobin [PMID 33512557]; deguelin [PMID 33512557]; picoxystrobin [PMID 33512557]; rotenone [PMID 33512557].